Reaction: thiosulfinate (MNXM22055) + H2O (WATER) = 2 (E)-prop-1-en-1-SO-peroxol (MNXM8001)
Mass and charge balanced.

The same reaction in each source database:
- MetaCyc: 2 (E)-prop-1-en-1-SO-peroxol => thiosulfinate + H2O
- Rhea: 2 (E)-prop-1-en-1-SO-peroxol = thiosulfinate + H2O
- ModelSEED: 2 1-propenylsulfenate = H2O + thiosulfinate

Names: RXN-8912.c

Source identifiers: MetaCyc RXN-8912, Rhea 69352, ModelSEED rxn25228
MetaNetX MNXR122545
